Curated chemical-gene interactions, Comparative Toxicogenomics Database
Organism: Homo sapiens

The compound results in decreased activity of protein:
- NLRP3 (PMID 29378952)

Interactions in context:
- the compound affects the reaction [[lipopolysaccharide, E coli O55-B5 co-treated with Nigericin] affects the activity of CASP1 protein] (PMID 29378952)
- the compound inhibits the reaction [[lipopolysaccharide, E coli O55-B5 co-treated with Adenosine Triphosphate] results in increased activity of CASP1 protein] (PMID 29378952)
- the compound inhibits the reaction [[lipopolysaccharide, E coli O55-B5 co-treated with Nigericin] results in increased secretion of IL18 protein] (PMID 29378952)
- the compound inhibits the reaction [[lipopolysaccharide, E coli O55-B5 co-treated with Adenosine Triphosphate] results in increased secretion of IL1B protein] (PMID 29378952)
- the compound inhibits the reaction [[lipopolysaccharide, E coli O55-B5 co-treated with Nigericin] results in increased secretion of IL1B protein] (PMID 29378952)
- the compound inhibits the reaction [[Pam(3)CSK(4) peptide co-treated with lipopolysaccharide, E coli O55-B5] results in increased secretion of IL1B protein] (PMID 29378952)
- NLRP3 protein affects the reaction [the compound inhibits the reaction [[Pam(3)CSK(4) peptide co-treated with lipopolysaccharide, E coli O55-B5] results in increased secretion of IL1B protein]] (PMID 29378952)

Compound: dapansutrile (MeSH C000627877)
